Reduced, Prostaglandin F2alpha concentration, plasma leads to Reduced, Spawning behavior
Key event relationship 672, AOP-Wiki
Upstream event: Reduced, Prostaglandin F2alpha concentration, plasma
Downstream event: Reduced, Spawning behavior

Part of:
- Cyclooxygenase inhibition leading to reproductive dysfunction via inhibition of female spawning behavior (AOP 100)